Pathway figure: MicroRNA global profiling in cystic fibrosis cell lines reveals dysregulated pathways related with inflammation, cancer, growth, glucose and lipid metabolism, and fertility: an exploratory study
Paper: PMC9335447
Candidate Homo sapiens genes, from OCR of the figure and alias matching: BMP2, SHC1, KDR, KIT, NTRK2, VEGFA, IFNG, BAMBI, SON, MAK, SMAR, SKA1, RHOA, REL, RPS6KB1, PPP2CB, COCH, PIK3R1
